Mucopolysaccharidoses

Organism: Homo sapiens
Source: Reactome R-HSA-2206281

Parent pathway: Diseases of carbohydrate metabolism
Contains the pathways:
- MPS I - Hurler syndrome (CS/DS degradation)
- MPS VI - Maroteaux-Lamy syndrome
- MPS VII - Sly syndrome (Hyaluronan metabolism)
- MPS IV - Morquio syndrome A
- MPS IX - Natowicz syndrome (CS/DS degradation)
- MPS VII - Sly syndrome (CS/DS degradation)
- MPS IIIB - Sanfilippo syndrome B
- MPS IIIC - Sanfilippo syndrome C
- MPS IIIA - Sanfilippo syndrome A
- MPS IX - Natowicz syndrome (Hyaluronan metabolism)
- MPS IIID - Sanfilippo syndrome D
- MPS IV - Morquio syndrome B (CS/DS degradation)
- MPS I - Hurler syndrome (HS-GAG degradation)
- MPS IV - Morquio syndrome B (Keratin metabolism)
- MPS II - Hunter syndrome (CS/DS degradation)
- MPS II - Hunter syndrome (HS-GAG degradation)

The mucopolysaccharidoses (MPS) are a group of rare, inherited lysosomal storage disorders caused by deficiencies of enzymes catalyzing the stepwise degradation of glycosaminoglycans (GAGs, originally called mucopolysaccharides) (Neufeld & Muenzer in Scriver et al. 2001). Catabolism of the GAGs dermatan sulfate, heparan sulfate, heparin, keratan sulfate, chondroitin sulfate or hyaluronan may be blocked at one or more steps, resulting in lysosomal accumulation of GAG fragments of varying size. Over time these collect in the cells, blood and connective tissues ultimately resulting in progressive irreversible cellular damage which affects appearance, physical abilities, organ and system function, vision, and usually mental development (Lehman et al. 2011, Ashworth et al. 2006). Life expectancy is also reduced. There are 11 known enzyme deficiencies that give rise to 7 distinct MPS. These disorders are biochemically characterized by elevated levels of partially or undegraded GAGs in lysosomes, blood, urine and cerebro-spinal fluid (Muenzer 2011, Coutinho et al. 2012). The MPS are part of the lysosomal storage disease family, a group of about 50 genetic disorders caused by deficient lysosomal proteins (Ballabio & Gieselmann 2009).
References, PMID: 22210669, 16414358, 22013531, 22210670, 19111581

Genes (sub-pathways included) (11): ARSB, GALNS, GLB1, GNS, GUSB, HGSNAT, HYAL1, IDS, IDUA, NAGLU, SGSH